STAT3 activation via the JAK-STAT pathway (cytokine and growth factor receptor stimulation) and cytoplasmic Src kinase
The State-of-the-Art of Phase II/III Clinical Trials for Targeted Pancreatic Cancer Therapies. Andres Garcia-Sampedro, et al. J Clin Med. 2021 Feb;10(4):566. PMC7913382, F4

Overview of STAT3 activation via the JAK-STAT pathway (cytokine and growth factor receptor stimulation) and cytoplasmic Src kinase. A JAK inhibitor (ruxolitinib), STAT3 inhibitors (danvatirsen, napabucasin) and a Src inhibitor (dasatinib) are currently in clinical trials for pancreatic cancer.

Automatic matches of the figure's words to Homo sapiens gene names (unchecked): JAK1, JAK2, JAK3, TYK2, SRC, STAT3
